Kinetic measurements of one enzymatic reaction
Bos taurus: enoyl-CoA hydratase (EC 4.2.1.17).
  reverse direction; rate law Michaelis-Menten; recombinant; pH 8, 25 °C; concentration(trans-Hex-2-enoyl-CoA) 0 to 4e-05 M, Vmax 0.006 ± 0.0006667 mol s^-1 g^-1, Km(trans-Hex-2-enoyl-CoA) 6.7e-06 ± 1.6e-06 M, kcat 180 ± 20 s^-1
Bos taurus: enoyl-CoA hydratase (EC 4.2.1.17), ECHS1 (Q58DM8). Source: Enoyl coenzyme A hydratase (crotonase). Catalytic properties of crotonase and its possible regulatory role in fatty acid oxidation (PMID 5057465).
  reverse direction; rate law Michaelis-Menten; pH 7.5, 25 °C; concentration(trans-Hex-2-enoyl-CoA) 0 to 0.0005 M, Vmax 2517 mol s^-1 mol^-1, concentration(unknown compound) 2e-06 to 2e-05 mg/ml, Km(trans-Hex-2-enoyl-CoA) 0.00024 M
Clostridium acetobutylicum: short-chain-enoyl-CoA hydratase (EC 4.2.1.150), crt (P52046). Source: Purification and characterization of crotonase from Clostridium acetobutylicum (PMID 5057466).
  reverse direction; rate law Michaelis-Menten; 25 °C; Vmax 650 s^-1, concentration(unknown compound) 2e-06 mg/ml, concentration(trans-Hex-2-enoyl-CoA) 0 to 0.00025 M, Km(trans-Hex-2-enoyl-CoA) 0.00013 M
Homo sapiens: enoyl-CoA hydratase (EC 4.2.1.17), ECHS1 (P30084). Source: Purification and properties of human D-3-hydroxyacyl-CoA dehydratase: medium-chain enoyl-CoA hydratase is D-3-hydroxyacyl-CoA dehydratase (PMID 8902629).
  reverse direction; tissue liver; rate law Michaelis-Menten; pH 7.5, 30 °C; Vmax 0.008833 mol s^-1 g^-1, Km(trans-Hex-2-enoyl-CoA) 1.5e-05 M, concentration(trans-Hex-2-enoyl-CoA) 0 to 0.0001 M
Homo sapiens: enoyl-CoA hydratase (EC 4.2.1.17), HADHA (P40939). Source: Purification and properties of human D-3-hydroxyacyl-CoA dehydratase: medium-chain enoyl-CoA hydratase is D-3-hydroxyacyl-CoA dehydratase (PMID 8902629).
  reverse direction; tissue liver; rate law Michaelis-Menten; pH 7.5, 30 °C; Km(trans-Hex-2-enoyl-CoA) 0.00011 M, concentration(trans-Hex-2-enoyl-CoA) 0 to 0.0001 M, Vmax 0.001583 mol s^-1 g^-1
Homo sapiens: enoyl-CoA hydratase (EC 4.2.1.17), EHHADH (Q08426). Source: Purification and properties of human D-3-hydroxyacyl-CoA dehydratase: medium-chain enoyl-CoA hydratase is D-3-hydroxyacyl-CoA dehydratase (PMID 8902629).
  reverse direction; tissue liver; rate law Michaelis-Menten; pH 7.5, 30 °C; concentration(trans-Hex-2-enoyl-CoA) 0 to 0.0001 M, Vmax 0.008833 mol s^-1 g^-1, Km(trans-Hex-2-enoyl-CoA) 2.8e-05 M

Reaction: (S)-3-Hydroxyhexanoyl-CoA <-> H2O + trans-Hex-2-enoyl-CoA (SABIO-RK)
Pathways: Fatty acid elongation; Fatty acid metabolism; Metabolic pathways
KEGG Reaction: R04749
MetaNetX Reaction: MNXR153431
Rhea Reaction: 30549
MetaCyc Reaction: RXN-12567